Organism: Aspergillus fumigatus (strain ATCC MYA-4609 / CBS 101355 / FGSC A1100 / Af293) (Neosartorya fumigata)

Sub-pathway: D-glyceraldehyde 3-phosphate and glycerone phosphate from D-glucose
Step 1 of 4: Hexokinase-1, gene hxkA, UniProt Q4U3Y2, EC 2.7.1.1
  a D-hexose + ATP => a D-hexose 6-phosphate + ADP + H(+) [RHEA:22740]
  D-fructose + ATP => D-fructose 6-phosphate + ADP + H(+) [RHEA:16125]
  D-glucose + ATP = D-glucose 6-phosphate + ADP + H(+) [RHEA:17825]
  Evidence for the pathway: by similarity
Step 3 of 4: ATP-dependent 6-phosphofructokinase, gene pfkA, UniProt Q4W9B8, EC 2.7.1.11
  beta-D-fructose 6-phosphate + ATP = beta-D-fructose 1,6-bisphosphate + ADP + H(+) [RHEA:16109]
  Cofactors: Mg(2+)
  Regulation: Allosterically activated by ADP, AMP, or fructose 2,6-bisphosphate, and allosterically inhibited by ATP or citrate.
  Location: Cytoplasm
  Evidence for the pathway: by sequence model

Sub-pathway: pyruvate from D-glyceraldehyde 3-phosphate
Step 4 of 5: Enolase, gene enoA, UniProt Q96X30, EC 4.2.1.11
  (2R)-2-phosphoglycerate = phosphoenolpyruvate + H2O [RHEA:10164]
  Cofactors: Mg(2+)
  Location: Cytoplasm

Pathway: glycolysis (carbohydrate degradation) in Aspergillus fumigatus (strain ATCC MYA-4609 / CBS 101355 / FGSC A1100 / Af293) (Neosartorya fumigata).
